Regulon: Cobalamin regulon
Organism: Desulfomicrobium baculatum DSM 4028
Source: RegPrecise 3
Regulator type: RNA regulatory element
Size: 12 genes in 2 operons
Method: comparative genomics reconstruction; positions are relative to the first gene's start codon
Biological process: Cobalamin biosynthesis
Effector: Adenosylcobalamin
Regulator family: RF00174
Regulog: Cobalamin - Desulfovibrionales

Regulated operons:
- nrdG-nrdD. Element: GTCCTAATACTTAAC... at -236 (score 55.7). Genes: nrdG (Dbac_3396): Ribonucleotide reductase of class III (anaerobic), activating protein (EC 1.97.1.4); nrdD (Dbac_3397): Ribonucleotide reductase of class III (anaerobic), large subunit (EC 1.17.4.2).
- cbiK-btuC-btuD-btuF-cbiL-cbiA-cbiD-cbiET-cbiG-cbiH. Element: GCGTCTTTTCCACTT... at -266 (score 92.2). Genes: cbiK (Dbac_1710): Sirohydrochlorin cobaltochelatase CbiK (EC 4.99.1.3); btuC (Dbac_1711): Vitamin B12 ABC transporter, permease component BtuC; btuD (Dbac_1712): Vitamin B12 ABC transporter, ATPase component BtuD; btuF (Dbac_1713): Vitamin B12 ABC transporter, B12-binding component BtuF; cbiL (Dbac_1714): Cobalt-precorrin-2 C20-methyltransferase (EC 2.1.1.130); cbiA (Dbac_1715): Cobyrinic acid A,C-diamide synthase; cbiD (Dbac_1716): Cobalt-precorrin-6 synthase, anaerobic; cbiET (Dbac_1717): Cobalt-precorrin-6y C5-methyltransferase (EC 2.1.1.-) / Cobalt-precorrin-6y C15-methyltransferase [decarboxylating] (EC 2.1.1.-); cbiG (Dbac_1718): Cobalamin biosynthesis protein CbiG; cbiH (Dbac_1719): Cobalt-precorrin-3b C17-methyltransferase.
